Diosgenin (cpd05795) in ModelSEED biochemistry

formula C27H42O3, charge 0, mass 414.0; SMILES C[C@@H]1CC[C@@]2(OC1)O[C@H]1C[C@H]3[C@@H]4CC=C5C[C@@H](O)CC[C@]5(C)[C@H]4CC[C@]3(C)[C@H]1[C@@H]2C; InChIKey WQLVFSAGQJTQCK-VKROHFNGSA-N

Synonyms: (20R,25R)-spirost-5-en-3beta-ol; (25R)-spirost-5-en-3beta-ol; (3beta,25R)-Spirost-5-en-3-ol; nitogenin

KEGG C08898; ChEBI 4629

Formed in:
- 3 H2O + Dioscin => D-Glucose + 2 L-Rhamnose + Diosgenin (rxn40339, EC 3.2.1.189)
Consumed in:
- UDP-glucose + Diosgenin <=> UDP + H+ + Diosgenin 3-O-beta-D-glucopyranoside (rxn55145)